Reaction: 5-octacosenal (MNXM38275) + NADP(+) (MNXM5) + H2O (WATER) = octacosanoic acid (MNXM62506) + NADPH (MNXM738702)
Not balanced or not checked.
Compounds:
- 5-octacosenal (MNXM38275; metacycM:CPD-7913), C28H54O, charge 0, SMILES CCCCCCCCCCCCCCCCCCCCCC/C=C/CCCC=O
- NADP(+) (MNXM5; chebi:58349), C21H25N7O17P3, charge -3, SMILES NC(=O)C1=CC=C[N+]([C@@H]2O[C@H](COP(=O)([O-])OP(=O)([O-])OC[C@H]3O[C@@H](N4C=NC5=C4N=CN=C5N)[C@H](OP(=O)([O-])[O-])[C@@H]3O)[C@@H](O)[C@H]2O)=C1
- H2O (WATER; mnx:WATER), H2O, charge 0, SMILES [H]O[H]
- octacosanoic acid (MNXM62506; chebi:31001), C28H56O2, charge 0, SMILES CCCCCCCCCCCCCCCCCCCCCCCCCCCC(=O)O
- NADPH (MNXM738702; chebi:57783), C21H26N7O17P3, charge -4, SMILES NC(=O)C1=CN([C@@H]2O[C@H](COP(=O)([O-])OP(=O)([O-])OC[C@H]3O[C@@H](N4C=NC5=C4N=CN=C5N)[C@H](OP(=O)([O-])[O-])[C@@H]3O)[C@@H](O)[C@H]2O)C=CC1

The same reaction in each source database:
- ModelSEED: H2O + NADP + 5-octacosenal = NADPH + montanate

Names: aldehyde dehydrogenase [NAD(P)+]; ALDEHYDE-DEHYDROGENASE-NADORNOP+-RXN.c.metaexp.CPD-7833_CPD-7913_NADP_NADPH; ALDH; aldehyde:NAD(P)+ oxidoreductase; aldehyde dehydrogenase [NAD(P)(+)]
EC numbers: 1.2.1.5 (aldehyde dehydrogenase [NAD(P)(+)])
Source identifiers: ModelSEED rxn36523
MetaNetX MNXR181837
